2-aminoethylphosphonate--pyruvate transaminase
Rhea reaction RHEA:17021

Enzyme classification: EC 2.6.1.37, 2-aminoethylphosphonate--pyruvate transaminase
Equation: (2-aminoethyl)phosphonate + pyruvate = phosphonoacetaldehyde + L-alanine
Participants:
- (2-aminoethyl)phosphonate [(2-aminoethyl)phosphonic acid zwitterion]: CHEBI:57418; formula C2H8NO3P, charge 0; SMILES [NH3+]CCP(=O)([O-])O
- pyruvate: CHEBI:15361; formula C3H3O3, charge -1; SMILES CC(=O)C(=O)[O-]
- phosphonoacetaldehyde [phosphonoacetaldehyde(1−)]: CHEBI:58383; formula C2H4O4P, charge -1; SMILES O=CCP(=O)([O-])O
- L-alanine [L-alanine zwitterion]: CHEBI:57972; formula C3H7NO2, charge 0; SMILES C[C@H]([NH3+])C(=O)[O-]
Reaction SMILES (left to right): [NH3+]CCP(=O)([O-])O.CC(=O)C(=O)[O-]>>[H]C(=O)CP(=O)([O-])O.C[C@H]([NH3+])C(=O)[O-]
Status: approved, chemically balanced.
Gene Ontology function: GO:0047304 2-aminoethylphosphonate:pyruvate transaminase activity
Cross-references: MetaCyc 2.6.1.37-RXN; KEGG R04152

Enzymes curated in Swiss-Prot (82 proteins, 78 organisms):
- Treponema denticola (strain ATCC 35405 / DSM 14222 / CIP 103919 / JCM 8153 / KCTC 15104): pntC, Bifunctional 2-aminoethylphosphonate cytidylyltransferase/aminotransferase (Q73MU2; experimental; PMID:31420548)
- Aeromonas hydrophila subsp. hydrophila (strain ATCC 7966 / DSM 30187 / BCRC 13018 / CCUG 14551 / JCM 1027 / KCTC 2358 / NCIMB 9240 / NCTC 8049): phnW, 2-aminoethylphosphonate--pyruvate transaminase (A0KJL8; by sequence model)
- Bacillus anthracis: phnW, 2-aminoethylphosphonate--pyruvate transaminase (Q81TE0; by sequence model)
- Bacillus anthracis (strain A0248): phnW, 2-aminoethylphosphonate--pyruvate transaminase (C3P4E3; by sequence model)
- Bacillus anthracis (strain CDC 684 / NRRL 3495): phnW, 2-aminoethylphosphonate--pyruvate transaminase (C3LAM8; by sequence model)
- Bacillus cereus: phnW, 2-aminoethylphosphonate--pyruvate transaminase (Q8RLU1; by sequence model)
- Bacillus cereus (strain 03BB102): phnW, 2-aminoethylphosphonate--pyruvate transaminase (C1EM34; by sequence model)
- Bacillus cereus (strain AH187): phnW, 2-aminoethylphosphonate--pyruvate transaminase (B7HK48; by sequence model)
- Bacillus cereus (strain AH820): phnW, 2-aminoethylphosphonate--pyruvate transaminase (B7JFQ9; by sequence model)
- Bacillus cereus (strain ATCC 10987 / NRS 248): phnW, 2-aminoethylphosphonate--pyruvate transaminase (Q73BH8; by sequence model)
- Bacillus cereus (strain ATCC 14579 / DSM 31 / CCUG 7414 / JCM 2152 / NBRC 15305 / NCIMB 9373 / NCTC 2599 / NRRL B-3711): phnW, 2-aminoethylphosphonate--pyruvate transaminase (Q81G81; by sequence model)
- Bacillus cereus (strain B4264): phnW, 2-aminoethylphosphonate--pyruvate transaminase (B7HH81; by sequence model)
- Bacillus cereus (strain G9842): phnW, 2-aminoethylphosphonate--pyruvate transaminase (B7IN19; by sequence model)
- Bacillus cereus (strain Q1): phnW, 2-aminoethylphosphonate--pyruvate transaminase (B9IUR6; by sequence model)
- Bacillus cereus (strain ZK / E33L): phnW, 2-aminoethylphosphonate--pyruvate transaminase (Q63E45; by sequence model)
- Bacillus cytotoxicus (strain DSM 22905 / CIP 110041 / 391-98 / NVH 391-98): phnW, 2-aminoethylphosphonate--pyruvate transaminase (A7GMM0; by sequence model)
- Bacillus mycoides (strain KBAB4) (Bacillus weihenstephanensis): phnW, 2-aminoethylphosphonate--pyruvate transaminase (A9VKQ3; by sequence model)
- Bacillus thuringiensis (strain Al Hakam): phnW, 2-aminoethylphosphonate--pyruvate transaminase (A0RBE9; by sequence model)
- Bacillus thuringiensis subsp. konkukian (strain 97-27): phnW, 2-aminoethylphosphonate--pyruvate transaminase (Q6HLM0; by sequence model)
- Bacteroides fragilis (strain ATCC 25285 / DSM 2151 / CCUG 4856 / JCM 11019 / LMG 10263 / NCTC 9343 / Onslow / VPI 2553 / EN-2): phnW, 2-aminoethylphosphonate--pyruvate transaminase (Q5L9Q0; by sequence model)
- Bacteroides fragilis (strain YCH46): phnW, 2-aminoethylphosphonate--pyruvate transaminase (Q64PZ3; by sequence model)
- Burkholderia ambifaria (strain MC40-6): phnW, 2-aminoethylphosphonate--pyruvate transaminase (B1Z0T3; by sequence model)
- Burkholderia lata (strain ATCC 17760 / DSM 23089 / LMG 22485 / NCIMB 9086 / R18194 / 383): phnW1, 2-aminoethylphosphonate--pyruvate transaminase 1 (Q39AP8; by sequence model); phnW2, 2-aminoethylphosphonate--pyruvate transaminase 2 (Q39BS5; by sequence model)
- Burkholderia mallei (strain ATCC 23344): phnW, 2-aminoethylphosphonate--pyruvate transaminase (Q62CM5; by sequence model)
- Burkholderia mallei (strain NCTC 10229): phnW, 2-aminoethylphosphonate--pyruvate transaminase (A2S233; by sequence model)
- Burkholderia mallei (strain NCTC 10247): phnW, 2-aminoethylphosphonate--pyruvate transaminase (A3MCV7; by sequence model)
- Burkholderia mallei (strain SAVP1): phnW, 2-aminoethylphosphonate--pyruvate transaminase (A1UZE5; by sequence model)
- Burkholderia orbicola (strain AU 1054): phnW, 2-aminoethylphosphonate--pyruvate transaminase (Q1BQZ3; by sequence model)
- Burkholderia pseudomallei (strain 1106a): phnW, 2-aminoethylphosphonate--pyruvate transaminase (A3P2G7; by sequence model)
- Burkholderia pseudomallei (strain 1710b): phnW, 2-aminoethylphosphonate--pyruvate transaminase (Q3JH97; by sequence model)
- Burkholderia pseudomallei (strain 668): phnW, 2-aminoethylphosphonate--pyruvate transaminase (A3NGW6; by sequence model)
- Burkholderia pseudomallei (strain K96243): phnW, 2-aminoethylphosphonate--pyruvate transaminase (Q63NF6; by sequence model)
- Burkholderia thailandensis (strain ATCC 700388 / DSM 13276 / CCUG 48851 / CIP 106301 / E264): phnW, 2-aminoethylphosphonate--pyruvate transaminase (Q2T3K6; by sequence model)
- Clostridioides difficile (strain 630) (Peptoclostridium difficile): phnXW, Bifunctional phosphonoacetaldehyde hydrolase/aminoethylphosphonate transaminase (Q183T0)
- Cupriavidus necator (strain ATCC 17699 / DSM 428 / KCTC 22496 / NCIMB 10442 / H16 / Stanier 337) (Ralstonia eutropha): phnW, 2-aminoethylphosphonate--pyruvate transaminase (Q0JZT9; by sequence model)
- Cupriavidus pinatubonensis (strain JMP 134 / LMG 1197) (Cupriavidus necator (strain JMP 134)): phnW2, 2-aminoethylphosphonate--pyruvate transaminase 2 (Q46NS0; by sequence model); phnW1, 2-aminoethylphosphonate--pyruvate transaminase 1 (Q46UV8; by sequence model)
- Cupriavidus taiwanensis (strain DSM 17343 / BCRC 17206 / CCUG 44338 / CIP 107171 / LMG 19424 / R1) (Ralstonia taiwanensis (strain LMG 19424)): phnW, 2-aminoethylphosphonate--pyruvate transaminase (B3RBH4; by sequence model)
- Hahella chejuensis (strain KCTC 2396): phnW, 2-aminoethylphosphonate--pyruvate transaminase (Q2SHM3; by sequence model)
- Klebsiella pneumoniae subsp. pneumoniae (strain ATCC 700721 / MGH 78578): phnW, 2-aminoethylphosphonate--pyruvate transaminase (A6TFW2; by sequence model)
- Lactiplantibacillus plantarum (strain ATCC BAA-793 / NCIMB 8826 / WCFS1) (Lactobacillus plantarum): phnW, 2-aminoethylphosphonate--pyruvate transaminase (Q88YN9; by sequence model)
- Lysinibacillus sphaericus (strain C3-41): phnW, 2-aminoethylphosphonate--pyruvate transaminase (B1HPR6)
- Paraburkholderia phymatum (strain DSM 17167 / CIP 108236 / LMG 21445 / STM815) (Burkholderia phymatum): phnW, 2-aminoethylphosphonate--pyruvate transaminase (B2JLS3; by sequence model)
- Paraburkholderia xenovorans (strain LB400): phnW2, 2-aminoethylphosphonate--pyruvate transaminase 2 (Q13P97; by sequence model); phnW1, 2-aminoethylphosphonate--pyruvate transaminase 1 (Q13YI7; by sequence model)
- Phocaeicola vulgatus (strain ATCC 8482 / DSM 1447 / JCM 5826 / CCUG 4940 / NBRC 14291 / NCTC 11154) (Bacteroides vulgatus): phnW, 2-aminoethylphosphonate--pyruvate transaminase (A6L4N0; by sequence model)
- Polaromonas sp. (strain JS666 / ATCC BAA-500): phnW2, 2-aminoethylphosphonate--pyruvate transaminase 2 (Q122G2; by sequence model); phnW1, 2-aminoethylphosphonate--pyruvate transaminase 1 (Q128B2; by sequence model)
- Pseudomonas aeruginosa (strain ATCC 15692 / DSM 22644 / CIP 104116 / JCM 14847 / LMG 12228 / 1C / PRS 101 / PAO1): phnW, 2-aminoethylphosphonate--pyruvate transaminase (Q9I434)
- Pseudomonas aeruginosa (strain UCBPP-PA14): phnW, 2-aminoethylphosphonate--pyruvate transaminase (Q02JF1; by sequence model)
- Pseudomonas entomophila (strain DSM 28517 / CCUG 61470 / CECT 7985 / L48): phnW, 2-aminoethylphosphonate--pyruvate transaminase (Q1I7U0; by sequence model)
- Pseudomonas fluorescens (strain ATCC BAA-477 / NRRL B-23932 / Pf-5): phnW, 2-aminoethylphosphonate--pyruvate transaminase (Q4K9L8; by sequence model)
- Pseudomonas fluorescens (strain Pf0-1): phnW, 2-aminoethylphosphonate--pyruvate transaminase (Q3K9Y3; by sequence model)
- Pseudomonas putida (Arthrobacter siderocapsulatus): phnW, 2-aminoethylphosphonate--pyruvate transaminase (Q8RSQ4; by sequence model)
- Pseudomonas putida (strain ATCC 47054 / DSM 6125 / CFBP 8728 / NCIMB 11950 / KT2440): phnW, 2-aminoethylphosphonate--pyruvate transaminase (Q88KT0; by sequence model)
- Pseudomonas putida (strain ATCC 700007 / DSM 6899 / JCM 31910 / BCRC 17059 / LMG 24140 / F1): phnW, 2-aminoethylphosphonate--pyruvate transaminase (A5W695; by sequence model)
- Pseudomonas putida (strain GB-1): phnW, 2-aminoethylphosphonate--pyruvate transaminase (B0KIG1; by sequence model)
- Pseudomonas putida (strain W619): phnW, 2-aminoethylphosphonate--pyruvate transaminase (B1JBM5; by sequence model)
- Psychromonas ingrahamii (strain DSM 17664 / CCUG 51855 / 37): phnW, 2-aminoethylphosphonate--pyruvate transaminase (A1SY89; by sequence model)
- Rhizobium meliloti (strain 1021) (Ensifer meliloti) (Sinorhizobium meliloti): phnW, 2-aminoethylphosphonate--pyruvate transaminase (Q92UV9; by sequence model)
- Salmonella agona (strain SL483): phnW, 2-aminoethylphosphonate--pyruvate transaminase (B5EXH1; by sequence model)
- Salmonella choleraesuis (strain SC-B67): phnW, 2-aminoethylphosphonate--pyruvate transaminase (Q57SD3; by sequence model)
- Salmonella dublin (strain CT_02021853): phnW, 2-aminoethylphosphonate--pyruvate transaminase (B5FKT6; by sequence model)
- Salmonella enteritidis PT4 (strain P125109): phnW, 2-aminoethylphosphonate--pyruvate transaminase (B5QTH9; by sequence model)
- Salmonella gallinarum (strain 287/91 / NCTC 13346): phnW, 2-aminoethylphosphonate--pyruvate transaminase (B5R6T2; by sequence model)
- Salmonella heidelberg (strain SL476): phnW, 2-aminoethylphosphonate--pyruvate transaminase (B4T9C6; by sequence model)
- Salmonella newport (strain SL254): phnW, 2-aminoethylphosphonate--pyruvate transaminase (B4SWS3; by sequence model)
- Salmonella paratyphi A (strain AKU_12601): phnW, 2-aminoethylphosphonate--pyruvate transaminase (B5BDA1; by sequence model)
- Salmonella paratyphi A (strain ATCC 9150 / SARB42): phnW, 2-aminoethylphosphonate--pyruvate transaminase (Q5PFR0; by sequence model)
- Salmonella paratyphi B (strain ATCC BAA-1250 / SPB7): phnW, 2-aminoethylphosphonate--pyruvate transaminase (A9MWZ9; by sequence model)
- Salmonella paratyphi C (strain RKS4594): phnW, 2-aminoethylphosphonate--pyruvate transaminase (C0Q7V5; by sequence model)
- Salmonella schwarzengrund (strain CVM19633): phnW, 2-aminoethylphosphonate--pyruvate transaminase (B4TMB1; by sequence model)
- Salmonella typhi: phnW, 2-aminoethylphosphonate--pyruvate transaminase (Q8Z8W6; by sequence model)
- Salmonella typhimurium (strain LT2 / SGSC1412 / ATCC 700720): phnW, 2-aminoethylphosphonate--pyruvate transaminase (P96060)
- Syntrophobacter fumaroxidans (strain DSM 10017 / MPOB): phnW, 2-aminoethylphosphonate--pyruvate transaminase (A0LMC0; by sequence model)
- Vibrio cholerae serotype O1 (strain ATCC 39315 / El Tor Inaba N16961): phnW, 2-aminoethylphosphonate--pyruvate transaminase (Q9KLY7; by sequence model)
- Vibrio cholerae serotype O1 (strain ATCC 39541 / Classical Ogawa 395 / O395): phnW, 2-aminoethylphosphonate--pyruvate transaminase (A5F049; by sequence model)
- Vibrio cholerae serotype O1 (strain M66-2): phnW, 2-aminoethylphosphonate--pyruvate transaminase (C3LVL9; by sequence model)
- Vibrio parahaemolyticus serotype O3:K6 (strain RIMD 2210633): phnW, 2-aminoethylphosphonate--pyruvate transaminase (Q87JL4; by sequence model)
- Vibrio vulnificus (strain CMCP6): phnW, 2-aminoethylphosphonate--pyruvate transaminase (Q8D3M4; by sequence model)
- Vibrio vulnificus (strain YJ016): phnW, 2-aminoethylphosphonate--pyruvate transaminase (Q7MF44; by sequence model)

Literature: PMID:4982500, PMID:1527499, PMID:8394813, PMID:6406228
